Scorpion Venoms
Rattus norvegicus, Comparative Toxicogenomics Database, MeSH D012604

Scorpion Venoms results in increased expression of protein:
- Il1b (PMID 30820829)

Interactions in context:
- coomassie Brilliant Blue inhibits the reaction [Scorpion Venoms results in increased expression of IL1B protein] (PMID 30820829)
- Scorpion Venoms results in increased expression of and results in increased activity of P2RX7 protein (PMID 30820829)

Effects on cell and tissue processes:
- Scorpion Venoms results in increased calcium ion import across plasma membrane, in Hippocampus, Cells, Cultured (PMID 27544632)
- Tetrodotoxin inhibits the reaction [Scorpion Venoms results in increased calcium ion import across plasma membrane], in Hippocampus, Cells, Cultured (PMID 27544632)
- 2-(2-(4-(4-nitrobenzyloxy)phenyl)ethyl)isothiourea methanesulfonate inhibits the reaction [Scorpion Venoms results in increased cell death], in Cerebellum, Neurons, Cells, Cultured (PMID 27318804)
- [Dizocilpine Maleate co-treated with 2-(2-(4-(4-nitrobenzyloxy)phenyl)ethyl)isothiourea methanesulfonate co-treated with Nifedipine] inhibits the reaction [Scorpion Venoms results in increased cell death], in Cerebellum, Neurons, Cells, Cultured (PMID 27318804)
- [Dizocilpine Maleate co-treated with 2-(2-(4-(4-nitrobenzyloxy)phenyl)ethyl)isothiourea methanesulfonate] inhibits the reaction [Scorpion Venoms results in increased cell death], in Cerebellum, Neurons, Cells, Cultured (PMID 27318804)
- Dizocilpine Maleate inhibits the reaction [Scorpion Venoms results in increased cell death], in Cerebellum, Neurons, Cells, Cultured (PMID 27318804)
- Scorpion Venoms results in increased cell death, in Cerebellum, Neurons, Cells, Cultured (PMID 27318804)
- Tetrodotoxin inhibits the reaction [Scorpion Venoms results in increased cell death], in Cerebellum, Neurons, Cells, Cultured (PMID 27318804)
- Scorpion Venoms results in increased positive regulation of microglial cell activation, in Spine, Spinal Cord Dorsal Horn (PMID 30820829)
- 3-(5-(2,3-dichlorophenyl)-1H-tetrazol-1-yl)methylpyridine inhibits the reaction [Scorpion Venoms results in increased positive regulation of sensory perception of pain], in Foot (PMID 30820829)
- coomassie Brilliant Blue inhibits the reaction [Scorpion Venoms results in increased positive regulation of sensory perception of pain], in Foot (PMID 30820829)
- Scorpion Venoms results in increased positive regulation of sensory perception of pain, in Foot (PMID 30820829)
- 3-(5-(2,3-dichlorophenyl)-1H-tetrazol-1-yl)methylpyridine inhibits the reaction [Scorpion Venoms results in increased response to heat], in Foot (PMID 30820829)
- Scorpion Venoms results in increased response to heat, in Foot (PMID 30820829)
- 2-(2-(4-(4-nitrobenzyloxy)phenyl)ethyl)isothiourea methanesulfonate inhibits the reaction [Scorpion Venoms results in increased sodium ion import across plasma membrane], in Cerebellum, Neurons, Cells, Cultured (PMID 27318804)
- 2-(2-(4-(4-nitrobenzyloxy)phenyl)ethyl)isothiourea methanesulfonate promotes the reaction [Dizocilpine Maleate inhibits the reaction [Scorpion Venoms results in increased sodium ion import across plasma membrane]], in Cerebellum, Neurons, Cells, Cultured (PMID 27318804)
- Dizocilpine Maleate inhibits the reaction [Scorpion Venoms results in increased sodium ion import across plasma membrane], in Cerebellum, Neurons, Cells, Cultured (PMID 27318804)
- Nifedipine promotes the reaction [2-(2-(4-(4-nitrobenzyloxy)phenyl)ethyl)isothiourea methanesulfonate promotes the reaction [Dizocilpine Maleate inhibits the reaction [Scorpion Venoms results in increased sodium ion import across plasma membrane]]], in Cerebellum, Neurons, Cells, Cultured (PMID 27318804)
- Nifedipine promotes the reaction [Dizocilpine Maleate inhibits the reaction [Scorpion Venoms results in increased sodium ion import across plasma membrane]], in Cerebellum, Neurons, Cells, Cultured (PMID 27318804)
- Scorpion Venoms results in increased sodium ion import across plasma membrane, in Cerebellum, Neurons, Cells, Cultured (PMID 27318804)
- Tetrodotoxin inhibits the reaction [Scorpion Venoms results in increased sodium ion import across plasma membrane], in Cerebellum, Neurons, Cells, Cultured (PMID 27318804)
